TLR Mediated Immune Responses in the Urinary Tract
TLR Mediated Immune Responses in the Urinary Tract. Jeongmin Song, et al. Curr Opin Microbiol. ;11(1):66-73. PMC2775047, Figure 4

TLR4/cAMP signaling triggers rapid cytokine/chemokine secretion, inhibition of UPEC invasion, and UPEC expulsion from infected BECs.

Text mining of the figure suggests these Homo sapiens genes: PRKAR2A, PRKACA, PRKAR1A, PRKACG, PRKACB, CXCL8, TLR4, PRKAR1B, PRKAR2B, ADCY3, IL6
